Enzyme: RAF1
Species: Bos taurus
Database: iPTMnet
Note: the organism is that of the substrates

Substrates (phosphorylation sites) (1):
- TNNT2 (troponin T2, cardiac type): T200 (UniProt); PMID 2584239
